SynGO synapse annotation of Amph
Organism: Mus musculus
Type: Gene Ontology causal activity model
Rationale: In figure 1D the authors use an antibody against amphiphysin to demonstrate that the protein is localized pre-synaptically in mouse cortical neurons in culture. The specificity of the antibody is shown by lack of staining in an amphiphysin knockout mouse. In the additional literature I cite a paper using electron microscopy in lamprey demonstrating that lamprey amphiphysin is found on membranes of the endocytic zone following stimulation.. Experimental description: From the abstract, "We have now generated amphiphysin 1 knockout mice..."

Annotated activities:
1. activity of Amph [cell-based assay, confocal microscopy, immunodetection assay: PMID 11879655]
   occurs in: presynapse (part of neocortex) [PMID 11879655]

Gene products: Amph